2-O-(3'-hydroxy)phytanyl-3-O-phytanyl-sn-glycero-l-phosphoserine (cpd15820) in ModelSEED biochemistry

formula C46H93NO9P, charge -1, mass 834.0

Synonyms: 2-O-(3’-hydroxy)phytanyl-3-O-phytanyl-sn-glycero-l-phosphoserine

BiGG 3hdpgps

Formed in:
- 7 NADPH + 7 H+ + 2-O-(3'-hydroxy)geranyl-3-O-geranyl-sn-glyceroserine <=> 7 NADP + 2-O-(3'-hydroxy)phytanyl-3-O-phytanyl-sn-glycero-l-phosphoserine (rxn10556)
Consumed in:
- H+ + 2-O-(3'-hydroxy)phytanyl-3-O-phytanyl-sn-glycero-l-phosphoserine <=> CO2 + 2-O-(3'-hydroxy)phytanyl-3-O-phytanyl-sn-glycero-l-phosphoethanolamine (rxn10553)